MNXR122046: RXN-7811.c

Reaction: 4-prenylphlorisovalerophenone + diphosphate = dimethylallyl diphosphate + phlorisovalerophenone
Mass and charge balanced.
EC numbers: 2.5.1.-; 2.5.1.136 (2-acylphloroglucinol 4-prenyltransferase)

The same reaction in each source database:
- MetaCyc RXN-7811: prenyl diphosphate + phlorisovalerophenone => diphosphate + 4-prenylphlorisovalerophenone + H+
- Rhea 51764: phlorisovalerophenone + dimethylallyl diphosphate = 4-prenylphlorisovalerophenone + diphosphate
- ModelSEED rxn24458 (RXN-7811.c): DMAPP + 3-Methyl-1-(2,4,6-trihydroxyphenyl)butan-1-one = PPi + H+ + 4-prenylphlorisovalerophenone
